Glucose Transporter in Faecalibacterium prausnitzii
Subsystem of OptFlux repository model iFap484, a genome-scale metabolic model of Faecalibacterium prausnitzii. It holds 1 reaction.

1. D-glucose transport via PEP:Pyr PTS (periplasm) (GLCptspp)
   D-Glucose_C6H12O6 [extraorganism] + H+ [extraorganism] → H+ [cytosol] + D-Glucose_C6H12O6 [cytosol]